bisphenol A
Brachionus plicatilis, Comparative Toxicogenomics Database, MeSH C006780

Bisphenol A results in increased activity of protein:
- CAT (PMID 38880034)

Bisphenol A affects the expression of mRNA:
- DGAT2 (PMID 38880034)

Bisphenol A results in increased expression of mRNA:
- MGAT1 (PMID 38880034)

Interactions in context:
- Acetylcysteine inhibits the reaction [bisphenol A results in increased activity of CAT protein] (PMID 38880034)

Effects on cell and tissue processes:
- Acetylcysteine affects the reaction [bisphenol A affects detection of oxidative stress] (PMID 38880034)
- Acetylcysteine inhibits the reaction [[bisphenol A results in increased detection of oxidative stress] which results in increased abundance of Reactive Oxygen Species], in Intracellular Space (PMID 38880034)
- bisphenol A affects detection of oxidative stress (PMID 38880034)
- [bisphenol A results in increased detection of oxidative stress] which results in increased abundance of Reactive Oxygen Species, in Intracellular Space (PMID 38880034)
- bisphenol A affects fatty acid metabolic process (PMID 38880034)
- [bisphenol A affects fatty acid metabolic process] which results in increased abundance of Fatty Acids, Monounsaturated (PMID 38880034)
- [bisphenol A affects fatty acid metabolic process] which results in increased abundance of Fatty Acids, Omega-3 (PMID 38880034)
- [bisphenol A affects fatty acid metabolic process] which results in increased abundance of Fatty Acids, Omega-6 (PMID 38880034)
- bisphenol A affects reproductive process (PMID 38880034)
- bisphenol A results in increased superoxide dismutase activity (PMID 38880034)
